Phosphatidylinositol 4-kinase STT4 (STT4, YLR305C, UniProt P37297); also called PI4-kinase, PtdIns-4-kinase

Organism: Saccharomyces cerevisiae S288C
EC: 2.7.1.67
General function: Involved in binding
Specific function: Acts on phosphatidylinositol (PI) in the first committed step in the production of the second messenger inositol-1,4,5,- trisphosphate. STT4 functions in PKC1 protein kinase pathway

Pathways:
Inositol phosphate metabolism (PW002495); Stress-activated signalling pathways: cell wall stress test 1 (PW007861); Inositol phosphate metabolism (ec00562)

Reactions:
PI(18:0/20:4(5Z,8Z,11Z,14Z)) + phosphate => PIP(18:0/20:4(5Z,8Z,11Z,14Z))
Adenosine triphosphate + 1-Phosphatidyl-D-myo-inositol => 1-phosphatidyl-1D-myo-inositol 4-phosphate + ADP

Metabolites:
Adenosine triphosphate; 1-Phosphatidyl-D-myo-inositol; phosphate; ADP; PI(18:0/20:4(5Z,8Z,11Z,14Z)); PIP(18:0/20:4(5Z,8Z,11Z,14Z))

Gene Ontology:
Function: transferase activity, transferring phosphorus-containing groups; binding; kinase activity; phosphotransferase activity, alcohol group as acceptor; inositol or phosphatidylinositol kinase activity; catalytic activity; transferase activity
Process: phosphoinositide metabolic process; phosphoinositide phosphorylation; biological regulation; regulation of biological process; regulation of cellular process; signal transduction; organophosphate metabolic process; phospholipid metabolic process; intracellular signal transduction; second-messenger-mediated signaling; phosphoinositide-mediated signaling; glycerophospholipid metabolic process; metabolic process

References:
PMID 8288577, PMID 9169871, PMID 14562106, PMID 18407956